MNXR156332: L 2 hydroxyisocaproate exchange

Reaction: L 2 hydroxyisocaproate (MNXM1091707) [side 1] = L 2 hydroxyisocaproate (MNXM1091707) [side 2]
Mass and charge balanced. Transport between compartments.
Compounds:
- L 2 hydroxyisocaproate (MNXM1091707; biggM:2hxic__L)

The same reaction in each source database:
- BiGG EX_2hxic__L_e (L 2 hydroxyisocaproate exchange): L 2 hydroxyisocaproate [model boundary] = L 2 hydroxyisocaproate [extracellular]
